Ikaros complex
Mus musculus, CORUM

At the time of annotation, the additional member of the protein complex, Ikaros isoform 7, was not found in the UniProt database.

Synonyms: 2 MD complex
Functions: nucleotide metabolic process; DNA topological change; negative regulation of transcription, DNA-templated; RNA biosynthetic process; protein deacetylation; chromosome organization; T cell differentiation; nucleus
Purification: anti tag coimmunoprecipitation
Reference: PMID 10204490

Subunits (12):
- Rbbp4 (retinoblastoma binding protein 4, chromatin remodeling factor): Histone-binding protein RBBP4
- Smarcd2 (SWI/SNF related BAF chromatin remodeling complex subunit D2): SWI/SNF-related matrix-associated actin-dependent regulator of chromatin subfamily D member 2
- Chd4 (chromodomain helicase DNA binding protein 4): Chromodomain-helicase-DNA-binding protein 4
- Hdac2 (histone deacetylase 2): Histone deacetylase 2
- Smarcd3 (SWI/SNF related BAF chromatin remodeling complex subunit D3): SWI/SNF-related matrix-associated actin-dependent regulator of chromatin subfamily D member 3
- Ikzf2 (IKAROS family zinc finger 2): Zinc finger protein Helios
- Hdac1 (histone deacetylase 1): Histone deacetylase 1
- Smarca4 (SWI/SNF related, matrix associated, actin dependent regulator of chromatin, subfamily a, member 4): Transcription activator BRG1
- Ikzf1 (IKAROS family zinc finger 1): DNA-binding protein Ikaros
- Smarcc1 (SWI/SNF related BAF chromatin remodeling complex subunit C1): SWI/SNF complex subunit SMARCC1
- Ikzf3 (IKAROS family zinc finger 3): Zinc finger protein Aiolos
- Smarcd1 (SWI/SNF related BAF chromatin remodeling complex subunit D1): SWI/SNF-related matrix-associated actin-dependent regulator of chromatin subfamily D member 1
